TGFB2
Type: protein
Organism: Homo sapiens
Identifier: P61812
Protein name: Transforming growth factor beta-2 proprotein

Targets:
TGFB2 up-regulates Activated PSC (phenotype). PMID 38540204
TGFB2 up-regulates Angiogenesis (phenotype) (indirect). PMID 17326328
TGFB2 up-regulates TGFB2 by binding. PMID 16885528
TGFB2 up-regulates TGFBR1 by binding. PMID 22326956
TGFB2 up-regulates TGFBR2 by binding. PMID 11157754, PMID 1310899
TGFB2 up-regulates TGFBR3 by binding. PMID 10746731
TGFB2 represses the expression of KRT1 by transcriptional regulation (indirect). PMID 16258965